Proposed signaling pathways associated with the gastrinreleasing peptide receptor (GRPR) in the central nervous system
Targeting the gastrin-releasing peptide receptor pathway to treat cognitive dysfunctionassociated with Alzheimer’s Disease. Rafael Roesler, et al. Dement Neuropsychol. 2007 Apr-Jun;1(2):118-123. PMC5619558, Figure

Proposed signaling pathways associated with the gastrinreleasing peptide receptor (GRPR) in the central nervous system. Gastrin-releasing peptide (GRP) released from synaptic terminals binds to the Gq protein-coupled GRPR at postsynaptic sites. GRPR activation induces an increase in [Ca2+] and triggers activation of the phospholipase C (PLC)/protein kinase C (PKC) pathway, which, in turn, can activate mitogen-activated protein kinase (MAPK). The dopamine D1/D5 receptor (D1R) is coupled to Gs protein (Gs) and adenylyl cyclase (AC) activation. The D1R-induced cAMP signal might be synergistically potentiated by [Ca2+]-induced stimulation of [Ca2+]-responsive types of AC, leading to increased activation of protein kinase A (PKA). Reproduced from [16], with permission.
